SRSF3 (Homo sapiens): relations recorded in PhosphoSitePlus

SRSF3 has its phosphorylation controlled by AKT1 [PMID 17081983, 19194518, 19651622, 20164059, 20363803, 21406692 and 8 more].